yeast-GEM: Fructose and mannose metabolism
Organism: Saccharomyces cerevisiae S288C
12 reactions and 14 genes.

- D-glucitol + NAD -> D-fructose + H+ + NADH in the cytoplasm. D-sorbitol dehydrogenase (D-fructose producing) (EC 1.1.1.14), encoded by SOR2 [YDL246C] or SOR1 [YJR159W].
- NAD + Mannitol <-> D-fructose + H+ + NADH in the cytoplasm. D-Mannitol:NAD+ 2-oxidoreductase (EC 1.1.1.-), encoded by DSF1 [YEL070W] or MAN2 [YNR073C]. added after new annotation (PR #142)
- L-glucitol + NAD -> H+ + L-sorbose + NADH in the cytoplasm. L-sorbitol dehydrogenase (L-sorbose-producing) (EC 1.1.1.14), encoded by SOR1 [YJR159W].
- D-mannose 1-phosphate + GTP + H+ -> diphosphate + GDP-alpha-D-mannose in the cytoplasm. mannose-1-phosphate guanylyltransferase (EC 2.7.7.13), encoded by PSA1 [YDL055C].
- D-mannose 1-phosphate <-> D-mannose 6-phosphate in the cytoplasm. phosphomannomutase (EC 5.4.2.8), encoded by SEC53 [YFL045C].
- D-mannose 6-phosphate <-> D-fructose 6-phosphate in the cytoplasm. mannose-6-phosphate isomerase (EC 5.3.1.8), encoded by PMI40 [YER003C]. alternative MetaNetX ID MNXR124423 (PR #220)
- ATP + D-fructose 6-phosphate -> ADP + beta-D-fructose 2,6-bisphosphate + H+ in the cytoplasm. 6-phosphofructo-2-kinase (EC 2.7.1.105), encoded by PFK26 [YIL107C] or PFK27 [YOL136C].
- beta-D-fructose 2,6-bisphosphate + H2O -> D-fructose 6-phosphate + phosphate in the cytoplasm. fructose-2,6-bisphosphate 2-phosphatase (EC 3.1.3.46), encoded by YLR345W or FBP26 [YJL155C].
- ATP + D-fructose 1-phosphate -> ADP + D-fructose 1,6-bisphosphate + H+ in the cytoplasm. fructose-1-phosphate kinase, no gene assigned.
- H2O + 2-O-(6-phospho-alpha-D-mannosyl)-D-glycerate -> D-mannose 6-phosphate + D-Glycerate in the vacuole. 2-O-(6-phospho-alpha-D-mannosyl)-D-glycerate 6-phosphomannohydrolase (EC 3.2.1.24), encoded by AMS1 [YGL156W]. added after new annotation (PR #142) | KEGG ID curated (PR #220)
- ATP + beta-D-Fructose 6-phosphate -> ADP + beta-D-fructose 2,6-bisphosphate + H+ in the cytoplasm. ATP:D-fructose-6-phosphate 2-phosphotransferase (EC 2.7.1.105, 3.1.3.46), encoded by YLR345W. added after new annotation (PR #142)
- ATP + D-glyceraldehyde -> ADP + glyceraldehyde 3-phosphate + H+ in the cytoplasm. D-glyceraldehyde kinase (EC 2.7.1.28), encoded by DAK1 [YML070W] or DAK2 [YFL053W]. New rxns from databases curation (PR #304)

Genes: PFK26, PFK27, SOR2, SOR1, YLR345W, FBP26, PSA1, PMI40, SEC53, DSF1, MAN2, AMS1, DAK1, DAK2